Reaction: UDP-D-glucose + 5-(D-Galactosyloxy)-L-lysine-procollagen <-> UDP + 1,2-D-Glucosyl-5-D-(galactosyloxy)-L-lysine-procollagen (SABIO-RK)